Reaction: S-Methyl propanethioate [side 1] = S-Methyl propanethioate [side 2]
Mass and charge balanced. Transport between compartments.
Compounds:
- S-Methyl propanethioate (MNXM727956; chebi:179441), C4H8OS, charge 0, SMILES CCC(=O)SC

The same reaction in each source database:
- BiGG: 3 Methylthiopropionate C4H7O2S [extracellular] = 3 Methylthiopropionate C4H7O2S [cytosol]
- BiGG: 3 Methylthiopropionate C4H7O2S [model boundary] = 3 Methylthiopropionate C4H7O2S [extracellular]
- VMH: 3-methyl-thio-propionate (CAS ID: 5925-75-7) [cytosol] => 3-methyl-thio-propionate (CAS ID: 5925-75-7) [extracellular]

Names: Secretion of 3-Methyl-Thio-Propionate; Exchange of 3-Methyl-Thio-Propionate

Source identifiers: BiGG 3MTPte, BiGG EX_3mtp_e, VMH 3MTPte
MetaNetX MNXR156369
